EC 1.14.19.1: stearoyl-CoA 9-desaturase (BRENDA) (part 10 of 17)
Reaction: stearoyl-CoA + 2 ferrocytochrome b5 + O2 + 2 H+ = oleoyl-CoA + 2 ferricytochrome b5 + 2 H2O

IC50 (continued):
- 0.000304 mM for 4'-[6-(methylsulfonyl)-1H-benzimidazol-2-yl]biphenyl-4-ol (pH not specified in the publication, temperature not specified in the publication); Rattus norvegicus [Powell 2010]
- 0.000306 mM for 2-(1-((2,2-difluorocyclopropyl)methyl)-5-oxo-1H-1,2,4-triazol-4(5H)-yl)-4-methyl-N-(pyridin-3-ylmethyl)thiazole-5-carboxamide (pH and temperature not specified in the publication); Homo sapiens [Sun 2015]
- 0.000311 mM for N-(2-hydroxy-2-phenylethyl)-6-[4-[(2-methoxyphenyl)carbonyl]piperidin-1-yl]pyridazine-3-carboxamide; Homo sapiens [Uto 2010]
- 0.000317 mM for 6-methoxy-1-[1-[6-(1-methyl-1H-pyrazol-4-yl)pyridazin-3-yl]piperidin-4-yl]-2,3-dihydro-1H-indole (pH and temperature not specified in the publication); Rattus norvegicus [Yang 2014]
- 0.000319 mM for 2-(3'-methylbiphenyl-4-yl)-6-(methylsulfonyl)-1H-benzimidazole (pH not specified in the publication, temperature not specified in the publication); Rattus norvegicus [Powell 2010]
- 0.000319 mM for 2-[4-[2-(trifluoromethyl)phenoxy]piperidin-1-yl]-9H-purin-8-ol (pH and temperature not specified in the publication); Homo sapiens [Ramtohul 2011]
- 0.00032 mM for N-[2-[3,5-bis(trifluoromethyl)benzyl]-1,3-thiazol-5-yl]-3-(2-hydroxyethoxy)-4-methoxybenzamide (in 100 mM sodium phosphate, pH 7.4, at 37°C); Homo sapiens [Uto 2009b]
- 0.00033 mM for 3-[6-(4'-chlorobiphenyl-4-yl)-7-oxo-2-[[3-(trifluoromethyl)phenyl]amino]pteridin-8(7H)-yl]propanamide; Homo sapiens [Koltun 2009a]
- 0.00033 mM for 4-(2-chloro-6-fluorophenoxy)-N-[3-(methylcarbamoyl)phenyl]piperidine-1-carboxamide; Mus musculus [Xin 2008]
- 0.00033 mM for N-[2-[2-(4-methoxyphenyl)-3-oxo-6-([[4-(trifluoromethyl)pyridin-2-yl]methyl]amino)pyrido[2,3-b]pyrazin-4(3H)-yl]ethyl]acetamide; Rattus norvegicus [Koltun 2009a]
- 0.000333 mM for 6-[(3-chloro-4-fluorobenzyl)amino]-4-(4-oxopentyl)-2-pyridin-3-ylpyrido[2,3-b]pyrazin-3(4H)-one; Rattus norvegicus [Koltun 2009a]
- 0.000336 mM for 4'-[6-(methylsulfonyl)-1H-benzimidazol-2-yl]biphenyl-2-ol (pH not specified in the publication, temperature not specified in the publication); Rattus norvegicus [Powell 2010]
- 0.00034 mM for 3-([2-[4-(2-chlorophenoxy)piperidin-1-yl]-2-oxoethyl]amino)pyrazine-2-carbonitrile; Homo sapiens [Zhao 2007]
- 0.000342 mM for 4'-[6-(methylsulfonyl)-1H-benzimidazol-2-yl]biphenyl-3-ol (pH not specified in the publication, temperature not specified in the publication); Homo sapiens [Powell 2010]
- 0.000343 mM for 2-(2'-fluorobiphenyl-4-yl)-1H-benzimidazole-6-sulfonamide (pH not specified in the publication, temperature not specified in the publication); Rattus norvegicus [Powell 2010]
- 0.000343 mM for 7-[(3-chlorobenzyl)amino]-3-(4-methylphenyl)-1-(4-oxopentyl)pyrido[3,4-b]pyrazin-2(1H)-one; Rattus norvegicus [Koltun 2009a]
- 0.000348 mM for N-[3-(3,4-dichlorobenzyl)-4-oxo-3,4-dihydroquinazolin-7-yl]-2-hydroxyacetamide; Homo sapiens, Rattus norvegicus [Koltun 2009b]
- 0.000349 mM for 4-[6-[4-(6-fluoro-2,3-dihydro-1H-indol-1-yl)piperidin-1-yl]pyridazin-3-yl]benzoic acid (pH and temperature not specified in the publication); Rattus norvegicus [Yang 2014]
- 0.00035 mM for 3-[(2-oxo-2-[4-[2-(trifluoromethyl)phenoxy]piperidin-1-yl]ethyl)amino]-N-(pyridin-4-ylmethyl)pyridine-2-carboxamide; Homo sapiens [Zhao 2007]
- 0.00036 mM for 3-[2-(4-methoxyphenyl)-3-oxo-6-[[3-(trifluoromethyl)benzyl]amino]pyrido[2,3-b]pyrazin-4(3H)-yl]-N-methylpropanamide; Rattus norvegicus [Koltun 2009a]
- 0.00036 mM for 4-(2-chlorophenoxy)-N-[3-(1H-imidazol-2-yl)phenyl]piperidine-1-carboxamide; Homo sapiens [Xin 2008]
- 0.00037 mM for 3-[4-(2-chlorophenoxy)piperidin-1-yl]-6-(1H-tetrazol-5-yl)pyridazine (pH 7.5); Mus musculus [Liu 2007]
- 0.00037 mM for N-(2-phenylethyl)-5-(4-[[2-(trifluoromethyl)phenyl]carbonyl]piperazin-1-yl)pyridine-2-carboxamide; Mus musculus [Uto 2010]
- 0.00037 mM for N-[2-(5-chlorothiophen-2-yl)ethyl]-2-(4-phenoxyphenyl)-1H-benzimidazole-5-carboxamide (pH and temperature not specified in the publication); Rattus norvegicus [Matter 2013]
- 0.00037 mM for N-[3-(methylcarbamoyl)phenyl]-4-phenoxypiperidine-1-carboxamide; Mus musculus [Xin 2008]
- 0.000376 mM for N-(2-[6-[(3-chlorobenzyl)amino]-2-(4-methoxyphenyl)-3-oxopyrido[2,3-b]pyrazin-4(3H)-yl]ethyl)acetamide; Rattus norvegicus [Koltun 2009a]
- 0.000378 mM for 2-[4-[2-(trifluoromethyl)phenoxy]piperidin-1-yl]-1,4,5,9-tetrahydro-6H-purin-6-one (pH and temperature not specified in the publication); Homo sapiens [Ramtohul 2011]
- 0.00038 mM for N-[2-[2-(4-methoxyphenyl)-6-[(3-methylbenzyl)amino]-3-oxopyrido[2,3-b]pyrazin-4(3H)-yl]ethyl]acetamide; Rattus norvegicus [Koltun 2009a]
- 0.000385 mM for 3-(1-(4-fluorobenzyl)-5-oxo-1H-1,2,4-triazol-4(5H)-yl)-N-methyl-1H-pyrazole-5-carboxamide (pH and temperature not specified in the publication); Mus musculus [Sun 2015]
- 0.00039 mM for 3-[(2-oxo-2-[4-[2-(trifluoromethyl)phenoxy]piperidin-1-yl]ethyl)amino]-N-propylpyridine-2-carboxamide; Homo sapiens [Zhao 2007]
- 0.000394 mM for 1-[1-[6-(1-methyl-1H-pyrazol-4-yl)pyridazin-3-yl]piperidin-4-yl]-2,3-dihydro-1H-indole (pH and temperature not specified in the publication); Rattus norvegicus [Yang 2014]
- 0.000395 mM for 2-[4-(furan-3-yl)phenyl]-6-(methylsulfonyl)-1H-benzimidazole (pH not specified in the publication, temperature not specified in the publication); Rattus norvegicus [Powell 2010]
- 0.000396 mM for 4'-[6-(methylsulfonyl)-1H-benzimidazol-2-yl]biphenyl-3-ol (pH not specified in the publication, temperature not specified in the publication); Rattus norvegicus [Powell 2010]
- 0.000397 mM for 3-(3-benzyl-1,2,4-oxadiazol-5-yl)-6-[4-(2-fluorophenoxy)piperidin-1-yl]pyridazine (pH 7.5); Homo sapiens [Liu 2007]
- 0.000398 mM for 4-methyl-2-(5-oxo-1-(4,4,4-trifluorobutyl)-1H-1,2,4-triazol-4(5H)-yl)-N-(pyridin-3-ylmethyl)thiazole-5-carboxamide (pH and temperature not specified in the publication); Homo sapiens [Sun 2015]
- 0.000401 mM for 6-(cyclopropylsulfonyl)-2-(2'-fluorobiphenyl-4-yl)-1H-benzimidazole (pH not specified in the publication, temperature not specified in the publication); Rattus norvegicus [Powell 2010]
- 0.000422 mM for 1-[1-[6-(1-methyl-1H-pyrazol-4-yl)pyridazin-3-yl]piperidin-4-yl]-1H-indole (pH and temperature not specified in the publication); Rattus norvegicus [Yang 2014]
- 0.000425 mM for 6-(methylsulfonyl)-2-[4-(pyridin-3-yl)phenyl]-1H-benzimidazole (pH not specified in the publication, temperature not specified in the publication); Rattus norvegicus [Powell 2010]
- 0.000429 mM for N-[5-(2,5-dichlorobenzyl)-1,3-thiazol-2-yl]-3-(2-hydroxyethoxy)-4-methoxybenzamide (in 100 mM sodium phosphate, pH 7.4, at 37°C); Homo sapiens [Uto 2009a]
- 0.00043 mM for 3-[(2-oxo-2-[4-[2-(trifluoromethyl)phenoxy]piperidin-1-yl]ethyl)amino]-N-(pyridin-3-ylmethyl)pyridine-2-carboxamide; Homo sapiens [Zhao 2007]
- 0.000434 mM for N-(3-methylbutyl)-2-[4-[2-(trifluoromethyl)phenoxy]phenyl]-1H-benzimidazole-5-carboxamide (pH and temperature not specified in the publication); Rattus norvegicus [Matter 2013]
- 0.00047 mM for 3-([2-[4-(2,3-difluorophenoxy)piperidin-1-yl]-2-oxoethyl]amino)-N-methylpyrazine-2-carboxamide; Homo sapiens [Zhao 2007]
- 0.00047 mM for N-(2-[2-[(3,4-dichlorophenyl)amino]-6-(4-methoxyphenyl)-7-oxopteridin-8(7H)-yl]ethyl)thiophene-3-carboxamide; Homo sapiens, Rattus norvegicus [Koltun 2009a]
- 0.000472 mM for 2-(2'-fluorobiphenyl-4-yl)-6-(methylsulfinyl)-1H-benzimidazole (pH not specified in the publication, temperature not specified in the publication); Rattus norvegicus [Powell 2010]
- 0.000472 mM for 6-(methylsulfonyl)-2-[4-(3-methylthiophen-2-yl)phenyl]-1H-benzimidazole (pH not specified in the publication, temperature not specified in the publication); Rattus norvegicus [Powell 2010]
- 0.000477 mM for 2-(1-(4-fluorobenzyl)-5-oxo-1H-1,2,4-triazol-4(5H)-yl)-4-methyl-N-((1-methyl-1H-pyrazol-4-yl)methyl)thiazole-5-carboxamide (pH and temperature not specified in the publication); Homo sapiens [Sun 2015]
- 0.000477 mM for 2-[4-(2-bromo-5-fluorophenoxy)piperidin-1-yl]-1,3-benzothiazole (pH and temperature not specified in the publication); Rattus norvegicus [Ramtohul 2011]
- 0.000489 mM for 6-(methylsulfonyl)-2-(2-phenylpyrimidin-5-yl)-1H-benzimidazole (pH not specified in the publication, temperature not specified in the publication); Rattus norvegicus [Powell 2010]
- 0.000504 mM for 2-(1-(4-fluorobenzyl)-5-oxo-1H-1,2,4-triazol-4(5H)-yl)-4-methyl-N-((1-methyl-1H-imidazol-4-yl)methyl)thiazole-5-carboxamide (pH and temperature not specified in the publication); Homo sapiens [Sun 2015]
- 0.000513 mM for 3-[2-[(3,4-dichlorophenyl)amino]-7-oxo-6-(4-pyridin-3-ylphenyl)pteridin-8(7H)-yl]propanamide; Homo sapiens, Rattus norvegicus [Koltun 2009a]
- 0.000528 mM for 2-(2'-fluorobiphenyl-4-yl)-N,N-dimethyl-1H-benzimidazole-6-sulfonamide (pH not specified in the publication, temperature not specified in the publication); Rattus norvegicus [Powell 2010]
- 0.000528 mM for 3-methoxy-4-(2-morpholin-4-ylethoxy)-N-[5-[3-(trifluoromethyl)benzyl]-1,3-thiazol-2-yl]benzamide (in 100 mM sodium phosphate, pH 7.4, at 37°C); Mus musculus [Uto 2009a]
- 0.000539 mM for N-(2-cyclopropylethyl)-2-[4-[2-(trifluoromethyl)phenoxy]phenyl]-1H-benzimidazole-5-carboxamide (pH and temperature not specified in the publication); Rattus norvegicus [Matter 2013]
- 0.000549 mM for N-(2-[6-[(2-chlorobenzyl)amino]-2-(4-methoxyphenyl)-3-oxopyrido[2,3-b]pyrazin-4(3H)-yl]ethyl)acetamide; Rattus norvegicus [Koltun 2009a]
- 0.00055 mM for 3-([2-[4-(2-chlorophenoxy)piperidin-1-yl]-2-oxoethyl]amino)-N-phenylpyrazine-2-carboxamide; Homo sapiens [Zhao 2007]
- 0.00056 mM for N-(2-[2-[(3,4-dichlorophenyl)amino]-6-(4-methoxyphenyl)-7-oxopteridin-8(7H)-yl]ethyl)benzamide; Homo sapiens, Rattus norvegicus [Koltun 2009a]
- 0.00056 mM for N-benzyl-3-([2-[4-(2-chlorophenoxy)piperidin-1-yl]-2-oxoethyl]amino)pyridine-2-carboxamide; Homo sapiens [Zhao 2007]
- 0.00058 mM for 2-([2-[4-(2-chlorophenoxy)piperidin-1-yl]-2-oxoethyl]amino)-N-phenylbenzamide; Homo sapiens [Zhao 2007]
- 0.00058 mM for CGX0290 (cell assay); Homo sapiens [Yee 2008]
- 0.00059 mM for 4-(2-chlorophenoxy)-N-phenylpiperidine-1-carboxamide; Mus musculus [Xin 2008]
- 0.000639 mM for N-[5-(3-fluoro-4-methylbenzyl)-1,3-thiazol-2-yl]-3-(2-hydroxyethoxy)-4-methoxybenzamide (in 100 mM sodium phosphate, pH 7.4, at 37°C); Homo sapiens [Uto 2009a]
- 0.000676 mM for 2-[4-[2-(trifluoromethyl)phenoxy]piperidin-1-yl]-1,3-thiazole-4-carboxamide (rat liver microsomal enzyme assay, pH not specified in the publication, temperature not specified in the publication); Rattus norvegicus [Ramtohul 2010]
- 0.000678 mM for 4-fluoro-1-[1-[6-(1-methyl-1H-pyrazol-4-yl)pyridazin-3-yl]piperidin-4-yl]-2,3-dihydro-1H-indole (pH and temperature not specified in the publication); Rattus norvegicus [Yang 2014]
- 0.00068 mM for 4-(2-fluorophenoxy)-N-[3-(methylcarbamoyl)phenyl]piperidine-1-carboxamide; Homo sapiens [Xin 2008]
- 0.000697 mM for 2-(2'-fluorobiphenyl-4-yl)-6-(methylsulfanyl)-1H-benzimidazole (pH not specified in the publication, temperature not specified in the publication); Rattus norvegicus [Powell 2010]
- 0.0007 mM for 6-(4-[[2-(trifluoromethyl)phenyl]carbonyl]piperazin-1-yl)pyridazine-3-carboxamide; Rattus norvegicus [Li 2009a]
- 0.000712 mM for 3-[4-(2-chlorophenoxy)piperidin-1-yl]-6-(3,5-dimethyl-1H-pyrazol-1-yl)pyridazine (pH 7.5); Homo sapiens [Liu 2007]
- 0.00072 mM for 3-(1-(4-fluorobenzyl)-5-oxo-1H-1,2,4-triazol-4(5H)-yl)-N-(pyridin-2-ylmethyl)-1H-pyrazole-5-carboxamide (pH and temperature not specified in the publication); Homo sapiens [Sun 2015]
- 0.000731 mM for 6-tert-butyl-2-(2'-fluorobiphenyl-4-yl)-1H-benzimidazole (pH not specified in the publication, temperature not specified in the publication); Homo sapiens [Powell 2010]
- 0.00075 mM for 1-[5-(5-methyl-1,3,4-thiadiazol-2-yl)-1,3-thiazol-2-yl]-4-[2-(trifluoromethyl)phenoxy]piperidine (rat liver microsomal enzyme assay, pH not specified in the publication, temperature not specified in the publication); Rattus norvegicus [Ramtohul 2010]
- 0.00075 mM for methyl (2-[4-[2-(trifluoromethyl)phenoxy]piperidin-1-yl]-1,3-thiazol-5-yl)carbamate (rat liver microsomal enzyme assay, pH not specified in the publication, temperature not specified in the publication); Rattus norvegicus [Ramtohul 2010]
- 0.00075 mM for N-(2-[2-[(3-chloro-4-fluorophenyl)amino]-6-(4-methoxyphenyl)-7-oxopteridin-8(7H)-yl]ethyl)acetamide; Homo sapiens, Rattus norvegicus [Koltun 2009a]
- 0.000755 mM for 2-[4-[2-(trifluoromethyl)phenoxy]piperidin-1-yl][1,3]thiazolo[4,5-b]pyridine (pH and temperature not specified in the publication); Homo sapiens [Ramtohul 2011]
- 0.00076 mM for N-(2-[6-[(3-methoxybenzyl)amino]-2-(4-methoxyphenyl)-3-oxopyrido[2,3-b]pyrazin-4(3H)-yl]ethyl)acetamide; Rattus norvegicus [Koltun 2009a]
- 0.000775 mM for methyl (2-[4-[2-(trifluoromethyl)phenoxy]piperidin-1-yl]-1,3-thiazol-5-yl)carbamate (HepG2 whole cell assay, pH not specified in the publication, temperature not specified in the publication); Homo sapiens [Ramtohul 2010]
- 0.000777 mM for 6-fluoro-1-[1-[6-(4-fluorophenyl)pyridazin-3-yl]piperidin-4-yl]-2,3-dihydro-1H-indole (pH and temperature not specified in the publication); Rattus norvegicus [Yang 2014]
- 0.00078 mM for 3-[(2-oxo-2-[4-[2-(trifluoromethyl)phenoxy]piperidin-1-yl]ethyl)amino]-N-(2-phenylethyl)pyridine-2-carboxamide; Homo sapiens [Zhao 2007]
- 0.00081 mM for 4-(2-chlorophenoxy)-N-[3-[(1-methylethyl)carbamoyl]phenyl]piperidine-1-carboxamide; Mus musculus [Xin 2008]
- 0.00082 mM for 3-(4-phenoxypiperidin-1-yl)-6-[5-(trifluoromethyl)-1,2,4-oxadiazol-3-yl]pyridazine (pH 7.5); Mus musculus [Liu 2007]
- 0.00082 mM for N-(2-phenylethyl)-4-(4-[[2-(trifluoromethyl)phenyl]carbonyl]piperazin-1-yl)benzamide; Homo sapiens [Uto 2010]
- 0.000828 mM for 3-(2-hydroxyethoxy)-4-methoxy-N-methyl-N-[5-[3-(trifluoromethyl)benzyl]-1,3-thiazol-2-yl]benzamide (in 100 mM sodium phosphate, pH 7.4, at 37°C); Homo sapiens [Uto 2009b]
- 0.000832 mM for 2-[4-(2-chlorophenoxy)phenyl]-N-[(5-chlorothiophen-2-yl)methyl]-1H-benzimidazole-5-carboxamide (pH and temperature not specified in the publication); Rattus norvegicus [Matter 2013]
- 0.000836 mM for 3-(2-hydroxyethoxy)-4-methoxy-N-methyl-N-[5-[3-(trifluoromethyl)benzyl]-1,3-thiazol-2-yl]benzamide (in 100 mM sodium phosphate, pH 7.4, at 37°C); Mus musculus [Uto 2009b]
- 0.00084 mM for N-[2-[6-(benzylamino)-2-(4-methoxyphenyl)-3-oxopyrido[2,3-b]pyrazin-4(3H)-yl]ethyl]acetamide; Rattus norvegicus [Koltun 2009a]
- 0.000865 mM for benzyl [3-(3-chloro-4-fluorobenzyl)-4-oxo-3,4-dihydroquinazolin-6-yl]carbamate; Homo sapiens, Rattus norvegicus [Koltun 2009b]
- 0.000884 mM for 3-(2-hydroxyethoxy)-N-(5-[hydroxy[3-(trifluoromethyl)phenyl]methyl]-1,3-thiazol-2-yl)-4-methoxybenzamide (in 100 mM sodium phosphate, pH 7.4, at 37°C); Homo sapiens [Uto 2009b]
- 0.00089 mM for [[3-(3,4-dichlorobenzyl)-4-oxo-3,4-dihydroquinazolin-6-yl]amino](oxo)acetic acid; Homo sapiens, Rattus norvegicus [Koltun 2009b]
- 0.0009 mM for N-(2-[2-[(4-chloro-3-fluorophenyl)amino]-6-(4-methoxyphenyl)-7-oxopteridin-8(7H)-yl]ethyl)acetamide; Homo sapiens, Rattus norvegicus [Koltun 2009a]
- 0.000915 mM for 3-methoxy-N-[5-[3-(trifluoromethyl)benzyl]-1,3-thiazol-2-yl]benzamide (in 100 mM sodium phosphate, pH 7.4, at 37°C); Homo sapiens [Uto 2009a]
- 0.00093 mM for N-methoxy-3-[2-(4-methoxyphenyl)-3-oxo-6-[[3-(trifluoromethyl)benzyl]amino]pyrido[2,3-b]pyrazin-4(3H)-yl]propanamide; Rattus norvegicus [Koltun 2009a]
- 0.000945 mM for 2-(1-(4-fluorobenzyl)-5-oxo-1H-1,2,4-triazol-4(5H)-yl)-4-methylthiazole-5-carboxamide (pH and temperature not specified in the publication); Homo sapiens [Sun 2015]
- 0.000966 mM for 2-[4-(2-chlorophenoxy)phenyl]-N-(2-cyclopropylethyl)-1H-benzimidazole-5-carboxamide (pH and temperature not specified in the publication); Rattus norvegicus [Matter 2013]
- 0.001 mM for 1-[2-[3-methyl-2-oxo-7-[[3-(trifluoromethyl)benzyl]amino]quinoxalin-1(2H)-yl]ethyl]urea (IC50 above 0.001 mM); Homo sapiens [Koltun 2009c]
- 0.001 mM for 3-(2-hydroxyethoxy)-4-methoxy-N-(5-[[3-(trifluoromethyl)phenyl]carbonyl]-1,3-thiazol-2-yl)benzamide (IC50 above 0.001 mM, in 100 mM sodium phosphate, pH 7.4, at 37°C); Mus musculus [Uto 2009b]
- 0.001 mM for 3-(2-hydroxyethoxy)-4-methoxy-N-[5-[3-(trifluoromethyl)phenoxy]-1,3-thiazol-2-yl]benzamide (IC50 above 0.001 mM, in 100 mM sodium phosphate, pH 7.4, at 37°C); Mus musculus [Uto 2009b]
- 0.001 mM for 3-(2-hydroxyethoxy)-4-methoxy-N-[5-[3-(trifluoromethyl)phenoxy]-1,3-thiazol-2-yl]benzamide (IC50 above 0.001 mM, n 100 mM sodium phosphate, pH 7.4, at 37°C); Homo sapiens [Uto 2009b]
- 0.001 mM for 6-(3,4-dihydro-1'H-spiro[chromene-2,4'-piperidin]-1'-yl)-N-(2-hydroxy-2-phenylethyl)pyridazine-3-carboxamide (IC50 below 0.001 mM); Homo sapiens [Liu 2009]
- 0.001 mM for N-methyl-2-[(2-oxo-2-[4-[2-(trifluoromethyl)phenoxy]piperidin-1-yl]ethyl)amino]pyridine-3-carboxamide (above); Homo sapiens [Zhao 2007]
- 0.001 mM for N-methyl-3-[[2-oxo-2-(4-phenylpiperidin-1-yl)ethyl]amino]pyrazine-2-carboxamide (above); Homo sapiens [Zhao 2007]
- 0.001019 mM for 2-[4-[2-(trifluoromethyl)phenoxy]piperidin-1-yl]-1,3-thiazole-5-sulfonamide (HepG2 whole cell assay, pH not specified in the publication, temperature not specified in the publication); Homo sapiens [Ramtohul 2010]
- 0.0011 mM for 2,3-dihydroxy-N-[2-[3-methyl-2-oxo-7-[[3-(trifluoromethyl)benzyl]amino]quinoxalin-1(2H)-yl]ethyl]propanamide; Rattus norvegicus [Koltun 2009c]
- 0.00117 mM for N-[3-(4-chlorobenzyl)-4-oxo-3,4-dihydroquinazolin-6-yl]-2-hydroxyacetamide; Homo sapiens, Rattus norvegicus [Koltun 2009b]
- 0.001218 mM for 4-methoxy-N-[5-[3-(trifluoromethyl)benzyl]-1,3-thiazol-2-yl]benzamide (in 100 mM sodium phosphate, pH 7.4, at 37°C); Homo sapiens [Uto 2009a]
- 0.001248 mM for 6-(ethylsulfonyl)-2-(2'-fluorobiphenyl-4-yl)-1H-benzimidazole (pH not specified in the publication, temperature not specified in the publication); Rattus norvegicus [Powell 2010]
- 0.0013 mM for 3-(5-[hydroxy[2-(trifluoromethyl)phenyl]methyl]-1H-benzimidazol-2-yl)-N-(1,3-thiazol-2-ylmethyl)benzamide (pH and temperature not specified in the publication); Rattus norvegicus [Matter 2013]
- 0.0013 mM for N-(2-[2-[(3-chlorophenyl)amino]-6-(4-methoxyphenyl)-7-oxopteridin-8(7H)-yl]ethyl)acetamide; Homo sapiens, Rattus norvegicus [Koltun 2009a]
- 0.001307 mM for N-[5-(3-tert-butylbenzyl)-1,3-thiazol-2-yl]-3-(2-hydroxyethoxy)-4-methoxybenzamide (in 100 mM sodium phosphate, pH 7.4, at 37°C); Mus musculus [Uto 2009a]
- 0.001308 mM for 6-(ethylsulfonyl)-2-(2'-fluorobiphenyl-4-yl)-1H-benzimidazole (pH not specified in the publication, temperature not specified in the publication); Homo sapiens [Powell 2010]
- 0.00133 mM for 3-(4-phenoxypiperidin-1-yl)-6-(5-propyl-1,2,4-oxadiazol-3-yl)pyridazine (pH 7.5); Mus musculus [Liu 2007]
- 0.00134 mM for 3-[6-(4'-methylbiphenyl-4-yl)-7-oxo-2-[[3-(trifluoromethyl)phenyl]amino]pteridin-8(7H)-yl]propanamide; Rattus norvegicus [Koltun 2009a]
- 0.00136 mM for 2-hydroxy-N-[4-oxo-3-[3-(trifluoromethyl)benzyl]-3,4-dihydroquinazolin-6-yl]acetamide; Homo sapiens, Rattus norvegicus [Koltun 2009b]
- 0.0014 mM for N-[2-[3-oxo-2-pyridin-3-yl-6-[[3-(trifluoromethyl)benzyl]amino]pyrido[2,3-b]pyrazin-4(3H)-yl]ethyl]acetamide; Rattus norvegicus [Koltun 2009a]
- 0.001402 mM for 3-methoxy-4-(2-morpholin-4-ylethoxy)-N-[5-[3-(trifluoromethyl)benzyl]-1,3-thiazol-2-yl]benzamide (in 100 mM sodium phosphate, pH 7.4, at 37°C); Homo sapiens [Uto 2009a]
- 0.00148 mM for N-[2-[6-[[2-fluoro-5-(trifluoromethyl)benzyl]amino]-2-(4-methoxyphenyl)-3-oxopyrido[2,3-b]pyrazin-4(3H)-yl]ethyl]acetamide; Rattus norvegicus [Koltun 2009a]
- 0.00152 mM for CGX0290 (biochemical assay); Homo sapiens [Yee 2008]
- 0.001634 mM for 3-[4-[2-(trifluoromethyl)phenoxy]piperidin-1-yl]-1,2,4-oxadiazole-5-carboxamide (rat liver microsomal enzyme assay, pH not specified in the publication, temperature not specified in the publication); Rattus norvegicus [Ramtohul 2010]
- 0.001705 mM for 2-[4-(furan-3-yl)phenyl]-6-(methylsulfonyl)-1H-benzimidazole (pH not specified in the publication, temperature not specified in the publication); Homo sapiens [Powell 2010]
- 0.00171 mM for 3-(3-methyl-1,2,4-oxadiazol-5-yl)-6-[4-[2-(phenoxymethyl)phenoxy]piperidin-1-yl]pyridazine (pH 7.5); Homo sapiens [Liu 2007]
- 0.001713 mM for 6-(methylsulfonyl)-2-[4-(pyridin-2-yl)phenyl]-1H-benzimidazole (pH not specified in the publication, temperature not specified in the publication); Rattus norvegicus [Powell 2010]
- 0.00172 mM for CGX0168 (biochemical assay); Homo sapiens [Yee 2008]
- 0.001722 mM for 2-(1-(4-fluorobenzyl)-5-oxo-1H-1,2,4-triazol-4(5H)-yl)-4-methyl-N-((6-(trifluoromethyl)pyridin-3-yl)methyl)-thiazole-5-carboxamide (pH and temperature not specified in the publication); Mus musculus [Sun 2015]
- 0.00176 mM for 6-(methylsulfonyl)-2-[4-(pyridin-2-yl)phenyl]-1H-benzimidazole (pH not specified in the publication, temperature not specified in the publication); Homo sapiens [Powell 2010]
- 0.0018 mM for cytochrome c (at 37°C); Sus scrofa [Reh 2008]
- 0.00187 mM for CGX0168 (cell assay); Homo sapiens [Yee 2008]
- 0.00189 mM for 3-[7-oxo-6-(4-pyridin-3-ylphenyl)-2-[[3-(trifluoromethyl)phenyl]amino]pteridin-8(7H)-yl]propanamide; Homo sapiens, Rattus norvegicus [Koltun 2009a]
- 0.0019 mM for 4-(2-methoxyphenoxy)-N-[3-(methylcarbamoyl)phenyl]piperidine-1-carboxamide; Homo sapiens [Xin 2008]
- 0.001992 mM for 3-(5-methyl-1,3,4-oxadiazol-2-yl)-6-[3-[3-(trifluoromethyl)phenoxy]azetidin-1-yl]pyridazine (rat liver microsomal enzyme assay, pH not specified in the publication, temperature not specified in the publication); Rattus norvegicus [Isabel 2011]
- 0.002 mM for 2-[4-(phenylcarbonyl)piperazin-1-yl]-1,3-thiazole-5-carboxamide; Rattus norvegicus [Li 2009a]
- 0.002 mM for N-methyl-2-(4-[[2-(trifluoromethyl)phenyl]carbonyl]piperazin-1-yl)-1,3-thiazole-5-carboxamide; Rattus norvegicus [Li 2009a]
- 0.00205 mM for N-[2-[2-(4-methoxyphenyl)-3-oxo-6-[[4-(2,2,2-trifluoroethyl)benzyl]amino]pyrido[2,3-b]pyrazin-4(3H)-yl]ethyl]acetamide; Rattus norvegicus [Koltun 2009a]
- 0.002162 mM for 3-(2,2-dihydroxyethoxy)-4-methoxy-N-[5-[3-(trifluoromethyl)benzyl]-1,3-thiazol-2-yl]benzamide (in 100 mM sodium phosphate, pH 7.4, at 37°C); Homo sapiens [Uto 2009a]
- 0.00217 mM for 3-(2,2-dihydroxyethoxy)-4-methoxy-N-[5-[3-(trifluoromethyl)benzyl]-1,3-thiazol-2-yl]benzamide (in 100 mM sodium phosphate, pH 7.4, at 37°C); Mus musculus [Uto 2009a]
- 0.00221 mM for N-[(5-chlorothiophen-2-yl)methyl]-3-(5-[hydroxy[2-(trifluoromethyl)phenyl]methyl]-1H-benzimidazol-2-yl)benzamide (pH and temperature not specified in the publication); Rattus norvegicus [Matter 2013]
- 0.002326 mM for 4'-[6-(methylsulfonyl)-1H-benzimidazol-2-yl]biphenyl-4-ol (pH not specified in the publication, temperature not specified in the publication); Homo sapiens [Powell 2010]
- 0.002473 mM for 6-(methylsulfonyl)-2-[4-(pyridin-4-yl)phenyl]-1H-benzimidazole (pH not specified in the publication, temperature not specified in the publication); Rattus norvegicus [Powell 2010]
- 0.002488 mM for 2-(2'-fluorobiphenyl-4-yl)-1-methyl-5-(methylsulfonyl)-2,3-dihydro-1H-benzimidazole (pH not specified in the publication, temperature not specified in the publication); Rattus norvegicus [Powell 2010]
- 0.0025 mM for N-(2-cyclopropyl-2-hydroxyethyl)-6-(4-[[2-(trifluoromethyl)phenyl]carbonyl]piperazin-1-yl)pyridazine-3-carboxamide; Rattus norvegicus [Li 2009a]
- 0.0025 mM for N-[2-[2-(4-methoxyphenyl)-3-oxo-6-[[4-(2,2,2-trifluoroethyl)benzyl]amino]pyrido[2,3-b]pyrazin-4(3H)-yl]ethyl]acetamide; Homo sapiens [Koltun 2009a]
- 0.00258 mM for N-[3-(4-chlorobenzyl)-4-oxo-3,4-dihydropyrido[2,3-d]pyrimidin-6-yl]-2-hydroxyacetamide; Homo sapiens, Rattus norvegicus [Koltun 2009b]
- 0.002673 mM for 3-(1-(4-fluorobenzyl)-5-oxo-1H-1,2,4-triazol-4(5H)-yl)-N-(pyridin-4-ylmethyl)-1H-pyrazole-5-carboxamide (pH and temperature not specified in the publication); Mus musculus [Sun 2015]
- 0.00269 mM for N-[3-(3-chlorobenzyl)-4-oxo-3,4-dihydroquinazolin-7-yl]-2-hydroxyacetamide; Homo sapiens, Rattus norvegicus [Koltun 2009b]
- 0.00272 mM for 2-[4-(2-chlorophenoxy)phenyl]-N-(3-methylbutyl)-1H-benzimidazole-5-carboxamide (pH and temperature not specified in the publication); Rattus norvegicus [Matter 2013]
- 0.0028 mM for N-(2-[2-[(3,4-dichlorophenyl)amino]-6-(4-methoxyphenyl)-7-oxopteridin-8(7H)-yl]ethyl)methanesulfonamide; Homo sapiens, Rattus norvegicus [Koltun 2009a]
- 0.0028 mM for N-(2-[2-[(3,4-dichlorophenyl)amino]-6-(4-methoxyphenyl)-7-oxopteridin-8(7H)-yl]ethyl)propanamide; Homo sapiens, Rattus norvegicus [Koltun 2009a]
- 0.0028 mM for N-[2-[3-tert-butyl-2-oxo-7-[[3-(trifluoromethyl)benzyl]amino]quinoxalin-1(2H)-yl]ethyl]-2-hydroxyacetamide; Rattus norvegicus [Koltun 2009c]
- 0.002823 mM for 5-[4-[2-(trifluoromethyl)phenoxy]piperidin-1-yl]-1H-1,2,4-triazole-3-carboxamide (HepG2 whole cell assay, pH not specified in the publication, temperature not specified in the publication); Homo sapiens [Ramtohul 2010]
- 0.003 mM for 1-(1,3-thiazol-2-yl)-4-[[2-(trifluoromethyl)phenyl]carbonyl]piperazine; Rattus norvegicus [Li 2009a]
- 0.00312 mM for N-[3-(4-chlorobenzyl)-4-oxo-3,4-dihydroquinazolin-7-yl]-2-hydroxyacetamide; Homo sapiens, Rattus norvegicus [Koltun 2009b]
- 0.0032 mM for 2-(thiophen-2-yl)-N-(2-[4-[2-(trifluoromethyl)benzoyl]piperazin-1-yl]-1H-benzimidazol-5-yl)acetamide (pH and temperature not specified in the publication); Rattus norvegicus [Matter 2013]
- 0.0032 mM for benzyl [3-[(3,4-dichlorobenzyl)carbamoyl]-4-(pyridin-3-yloxy)phenyl]carbamate; Homo sapiens, Rattus norvegicus [Koltun 2009b]
- 0.0033 mM for 3-[6-(4'-chlorobiphenyl-4-yl)-7-oxo-2-[[3-(trifluoromethyl)phenyl]amino]pteridin-8(7H)-yl]propanamide; Rattus norvegicus [Koltun 2009a]
- 0.003385 mM for 3-[3-[2-chloro-3-(trifluoromethyl)phenoxy]azetidin-1-yl]-6-(5-methyl-1,3,4-oxadiazol-2-yl)pyridazine (rat liver microsomal enzyme assay, pH not specified in the publication, temperature not specified in the publication); Rattus norvegicus [Isabel 2011]
- 0.00342 mM for 2-hydroxy-N-[4-oxo-3-[4-(trifluoromethyl)benzyl]-3,4-dihydroquinazolin-6-yl]acetamide; Homo sapiens, Rattus norvegicus [Koltun 2009b]
- 0.00385 mM for N-[3-(biphenyl-3-ylmethyl)-4-oxo-3,4-dihydroquinazolin-6-yl]-2-hydroxyacetamide; Homo sapiens, Rattus norvegicus [Koltun 2009b]
- 0.00386 mM for N-(3-methylbutyl)-2-[4-[2-(trifluoromethyl)benzoyl]phenyl]-1H-benzimidazole-5-carboxamide (pH and temperature not specified in the publication); Rattus norvegicus [Matter 2013]
- 0.00386 mM for N-[3-(3,4-dichlorobenzyl)-4-oxo-3,4-dihydroquinazolin-6-yl]acetamide; Homo sapiens, Rattus norvegicus [Koltun 2009b]
- 0.003863 mM for 2-(2'-methylbiphenyl-4-yl)-6-(methylsulfonyl)-1H-benzimidazole (pH not specified in the publication, temperature not specified in the publication); Rattus norvegicus [Powell 2010]
- 0.0039 mM for 3-hydroxy-N-[2-[3-methyl-2-oxo-7-[[3-(trifluoromethyl)benzyl]amino]quinoxalin-1(2H)-yl]ethyl]propanamide; Rattus norvegicus [Koltun 2009c]
- 0.004 mM for N-[3-(methylcarbamoyl)phenyl]-4-phenoxypiperidine-1-carboxamide; Homo sapiens [Xin 2008]
- 0.004246 mM for 6-(methylsulfonyl)-2-[4-(pyridin-4-yl)phenyl]-1H-benzimidazole (pH not specified in the publication, temperature not specified in the publication); Homo sapiens [Powell 2010]
- 0.004377 mM for [2-methoxy-4-([5-[3-(trifluoromethyl)benzyl]-1,3-thiazol-2-yl]carbamoyl)phenoxy]acetic acid (in 100 mM sodium phosphate, pH 7.4, at 37°C); Homo sapiens [Uto 2009a]
- 0.004489 mM for 2-(2'-chlorobiphenyl-4-yl)-6-(methylsulfonyl)-1H-benzimidazole (pH not specified in the publication, temperature not specified in the publication); Rattus norvegicus [Powell 2010]
- 0.00452 mM for N-(1,3-thiazol-2-yl)-2-[4-[2-(trifluoromethyl)benzoyl]phenyl]-1H-benzimidazole-5-carboxamide (pH and temperature not specified in the publication); Rattus norvegicus [Matter 2013]
- 0.00466 mM for N-(2-[6-[(3-chloro-4-fluorobenzyl)amino]-2-(4-methoxyphenyl)-3-oxopyrido[2,3-b]pyrazin-4(3H)-yl]ethyl)acetamide; Rattus norvegicus [Koltun 2009a]
- 0.00486 mM for 3-(3-benzyl-1,2,4-oxadiazol-5-yl)-6-(4-phenoxypiperidin-1-yl)pyridazine (pH 7.5); Homo sapiens [Liu 2007]
- 0.00581 mM for 3-(5-methyl-1,2,4-oxadiazol-3-yl)-6-(4-phenoxypiperidin-1-yl)pyridazine (pH 7.5); Homo sapiens [Liu 2007]
- 0.0063 mM for N-methyl-3-[[2-oxo-2-(4-phenoxypiperidin-1-yl)ethyl]amino]pyrazine-2-carboxamide; Homo sapiens [Zhao 2007]
- 0.00651 mM for 2-(4-phenoxyphenyl)-N-(1,3-thiazol-2-ylmethyl)-1H-benzimidazole-5-carboxamide (pH and temperature not specified in the publication); Rattus norvegicus [Matter 2013]
- 0.006523 mM for 2-[4-[2-(trifluoromethyl)phenoxy]piperidin-1-yl]-1,3-thiazole-4-carboxamide (HepG2 whole cell assay, pH not specified in the publication, temperature not specified in the publication); Homo sapiens [Ramtohul 2010]
- 0.007 mM for 2-(4-[[2-(trifluoromethyl)phenyl]carbonyl]piperazin-1-yl)-1,3-thiazole-5-carboxylic acid; Rattus norvegicus [Li 2009a]
- 0.00705 mM for 3-(4-phenoxypiperidin-1-yl)-6-[5-(trifluoromethyl)-1,2,4-oxadiazol-3-yl]pyridazine (pH 7.5); Homo sapiens [Liu 2007]
- 0.0071 mM for 4-(2-chlorophenoxy)-N-[3-[(1-methylethyl)carbamoyl]phenyl]piperidine-1-carboxamide; Homo sapiens [Xin 2008]
- 0.0073 mM for N-benzyl-6-[(2-oxo-2-[4-[2-(trifluoromethyl)phenoxy]piperidin-1-yl]ethyl)amino]pyridine-2-carboxamide; Homo sapiens [Zhao 2007]
- 0.0075 mM for 4-(2-chlorophenoxy)-N-phenylpiperidine-1-carboxamide; Homo sapiens [Xin 2008]
- 0.00797 mM for N-[3-(4-chlorobenzyl)-4-oxo-3,4-dihydroquinazolin-6-yl]-2-phenoxyacetamide; Homo sapiens, Rattus norvegicus [Koltun 2009b]
- 0.008 mM for (2R)-2-hydroxy-N-[2-[3-methyl-2-oxo-7-[[3-(trifluoromethyl)benzyl]amino]quinoxalin-1(2H)-yl]ethyl]propanamide; Rattus norvegicus [Koltun 2009c]
- 0.008 mM for 4-(6-fluoro-2,3-dihydro-1H-indol-1-yl)-N-[5-(2-hydroxyethyl)-1,3-thiazol-2-yl]piperidine-1-carboxamide (pH and temperature not specified in the publication); Rattus norvegicus [Yang 2013]
- 0.008167 mM for 3-[3-(2,6-dichloro-4-fluorophenoxy)azetidin-1-yl]-6-(5-methyl-1,3,4-oxadiazol-2-yl)pyridazine (rat liver microsomal enzyme assay, pH not specified in the publication, temperature not specified in the publication); Rattus norvegicus [Isabel 2011]
- 0.008218 mM for 3,4-dimethyl-N-[5-[3-(trifluoromethyl)benzyl]-1,3-thiazol-2-yl]benzamide (in 100 mM sodium phosphate, pH 7.4, at 37°C); Mus musculus [Uto 2009a]
- 0.0097 mM for 4-(2-chloro-6-fluorophenoxy)-N-[3-(methylcarbamoyl)phenyl]piperidine-1-carboxamide; Homo sapiens [Xin 2008]
- 0.009999 mM for 3-(2,3-dihydroxypropoxy)-4-methoxy-N-[5-[3-(trifluoromethyl)benzyl]-1,3-thiazol-2-yl]benzamide (IC50 above 0.009999 mM, in 100 mM sodium phosphate, pH 7.4, at 37°C); Homo sapiens [Uto 2009a]
- 0.009999 mM for 3-(2-hydroxy-2-methylpropoxy)-4-methoxy-N-[5-[3-(trifluoromethyl)benzyl]-1,3-thiazol-2-yl]benzamide (IC50 above 0.009999 mM, in 100 mM sodium phosphate, pH 7.4, at 37°C); Mus musculus [Uto 2009a]
- 0.009999 mM for 3-(2-hydroxyethoxy)-4-[(methylsulfonyl)amino]-N-[5-[3-(trifluoromethyl)benzyl]-1,3-thiazol-2-yl]benzamide (IC50 above 0.009999 mM, in 100 mM sodium phosphate, pH 7.4, at 37°C); Mus musculus [Uto 2009b]
- 0.009999 mM for 3-(3-hydroxypropoxy)-4-methoxy-N-[5-[3-(trifluoromethyl)benzyl]-1,3-thiazol-2-yl]benzamide (IC50 above 0.009999 mM, in 100 mM sodium phosphate, pH 7.4, at 37°C); Homo sapiens [Uto 2009a]

References:
[Zhao 2007] Zhao, H.; Serby, M.D.; Smith, H.T.; Cao, N.; Suhar, T.S.; Surowy, T.K.; Camp, H.S.; Collins, C.A.; Sham, H.L.; Liu, G. Discovery of 1-(4-phenoxypiperidin-1-yl)-2-arylaminoethanone stearoyl-CoA desaturase 1 inhibitors (2007), Bioorg. Med. Chem. Lett., 17, 3388-3391.
[Xin 2008] Xin, Z.; Zhao, H.; Serby, M.D.; Liu, B.; Liu, M.; Szczepankiewicz, B.G.; Nelson, L.T.; Smith, H.T.; Suhar, T.S.; Janis, R.S.; Cao, N.; Camp, H.S.; Collins, C.A.; Sham, H.L.; Surowy, T.K.; Liu, G. Discovery of piperidine-aryl urea-based stearoyl-CoA desaturase 1 inhibitors (2008), Bioorg. Med. Chem. Lett., 18, 4298-4302.
[Yee 2008] Yee, J.K.; Mao, C.S.; Hummel, H.S.; Lim, S.; Sugano, S.; Rehan, V.K.; Xiao, G.; Lee, W.N. Compartmentalization of stearoyl-CoA desaturase enzyme-1 activity in HepG2 cells (2008), J. Lipid Res., 49, 2124-2134.
[Liu 2007] Liu, G.; Lynch, J.K.; Freeman, J.; Liu, B.; Xin, Z.; Zhao, H.; Serby, M.D.; Kym, P.R.; Suhar, T.S.; Smith, H.T.; Cao, N.; Yang, R.; Janis, R.S.; Krauser, J.A.; Cepa, S.P.; Beno, D.W.; Sham, H.L.; Collins, C.A.; Surowy, T.K.; Camp, H.S. Discovery of potent, selective, orally bioavailable stearoyl-CoA desaturase 1 inhibitors (2007), J. Med. Chem., 50, 3086-3100.
[Koltun 2009a] Koltun, D.O.; Parkhill, E.Q.; Vasilevich, N.I.; Glushkov, A.I.; Zilbershtein, T.M.; Ivanov, A.V.; Cole, A.G.; Henderson, I.; Zautke, N.A.; Brunn, S.A.; Mollova, N.; Leung, K.; Chisholm, J.W.; Zablocki, J. Novel, potent, selective, and metabolically stable stearoyl-CoA desaturase (SCD) inhibitors (2009), Bioorg. Med. Chem. Lett., 19, 2048-2052.
[Koltun 2009b] Koltun, D.O.; Vasilevich, N.I.; Parkhill, E.Q.; Glushkov, A.I.; Zilbershtein, T.M.; Mayboroda, E.I.; Boze, M.A.; Cole, A.G.; Henderson, I.; Zautke, N.A.; Brunn, S.A.; Chu, N.; Hao, J.; Mollova, N.; Leung, K.; Chisholm, J.W.; Zablocki, J. Orally bioavailable, liver-selective stearoyl-CoA desaturase (SCD) inhibitors (2009), Bioorg. Med. Chem. Lett., 19, 3050-3053.
[Koltun 2009c] Koltun, D.O.; Zilbershtein, T.M.; Migulin, V.A.; Vasilevich, N.I.; Parkhill, E.Q.; Glushkov, A.I.; McGregor, M.J.; Brunn, S.A.; Chu, N.; Hao, J.; Mollova, N.; Leung, K.; Chisholm, J.W.; Zablocki, J. Potent, orally bioavailable, liver-selective stearoyl-CoA desaturase (SCD) inhibitors (2009), Bioorg. Med. Chem. Lett., 19, 4070-4074.
[Uto 2009a] Uto, Y.; Ogata, T.; Harada, J.; Kiyotsuka, Y.; Ueno, Y.; Miyazawa, Y.; Kurata, H.; Deguchi, T.; Watanabe, N.; Takagi, T.; Wakimoto, S.; Okuyama, R.; Abe, M.; Kurikawa, N.; Kawamura, S.; Yamato, M.; Osumi, J. Novel and potent inhibitors of stearoyl-CoA desaturase-1. Part I: Discovery of 3-(2-hydroxyethoxy)-4-methoxy-N-[5-(3-trifluoromethylbenzyl)thiazol-2-yl]benzamide (2009), Bioorg. Med. Chem. Lett., 19, 4151-4158.
[Uto 2009b] Uto, Y.; Ogata, T.; Kiyotsuka, Y.; Miyazawa, Y.; Ueno, Y.; Kurata, H.; Deguchi, T.; Yamada, M.; Watanabe, N.; Takagi, T.; Wakimoto, S.; Okuyama, R.; Konishi, M.; Kurikawa, N.; Kono, K.; Osumi, J. Novel and potent inhibitors of stearoyl-CoA desaturase-1. Part II: Identification of 4-ethylamino-3-(2-hydroxyethoxy)-N-[5-(3-trifluoromethylbenzyl)thiazol-2-yl]benzamide and its biological evaluation (2009), Bioorg. Med. Chem. Lett., 19, 4159-4166.
[Li 2009a] Li, C.S.; Belair, L.; Guay, J.; Murgasva, R.; Sturkenboom, W.; Ramtohul, Y.K.; Zhang, L.; Huang, Z. Thiazole analog as stearoyl-CoA desaturase 1 inhibitor (2009), Bioorg. Med. Chem. Lett., 19, 5214-5217.
[Uto 2010] Uto, Y.; Ogata, T.; Kiyotsuka, Y.; Ueno, Y.; Miyazawa, Y.; Kurata, H.; Deguchi, T.; Watanabe, N.; Konishi, M.; Okuyama, R.; Kurikawa, N.; Takagi, T.; Wakimoto, S.; Ohsumi, J. Novel benzoylpiperidine-based stearoyl-CoA desaturase-1 inhibitors: Identification of 6-[4-(2-methylbenzoyl)piperidin-1-yl]pyridazine-3-carboxylic acid (2-hydroxy-2-pyridin-3-ylethyl)amide and its plasma triglyceride-lowering effects in Zucker fatty rats (2010), Bioorg. Med. Chem. Lett., 20, 341-345.
[Liu 2009] Liu, G. Stearoyl-CoA desaturase inhibitors: update on patented compounds (2009), Expert Opin. Ther. Pat., 19, 1169-1191.
[Reh 2008] Reh, R.; Ozols, J.; Clement, B. Involvement of stearoyl-CoA desaturase in the reduction of amidoxime prodrugs (2008), Xenobiotica, 38, 1177-1190.
[Ramtohul 2010] Ramtohul, Y.K.; Black, C.; Chan, C.C.; Crane, S.; Guay, J.; Guiral, S.; Huang, Z.; Oballa, R.; Xu, L.J.; Zhang, L.; Li, C.S. SAR and optimization of thiazole analogs as potent stearoyl-CoA desaturase inhibitors (2010), Bioorg. Med. Chem. Lett., 20, 1593-1597.
[Powell 2010] Powell, D.A.; Ramtohul, Y.; Lebrun, M.E.; Oballa, R.; Bhat, S.; Falgueyret, J.P.; Guiral, S.; Huang, Z.; Skorey, K.; Tawa, P.; Zhang, L. 2-Aryl benzimidazoles: human SCD1-specific stearoyl coenzyme-A desaturase inhibitors (2010), Bioorg. Med. Chem. Lett., 20, 6366-6369.
[Isabel 2011] Isabel, E.; Powell, D.A.; Black, W.C.; Chan, C.C.; Crane, S.; Gordon, R.; Guay, J.; Guiral, S.; Huang, Z.; Robichaud, J.; Skorey, K.; Tawa, P.; Xu, L.; Zhang, L.; Oballa, R. Biological activity and preclinical efficacy of azetidinyl pyridazines as potent systemically-distributed stearoyl-CoA desaturase inhibitors (2011), Bioorg. Med. Chem. Lett., 21, 479-483.
[Ramtohul 2011] Ramtohul, Y.K.; Powell, D.; Leclerc, J.P.; Leger, S.; Oballa, R.; Black, C.; Isabel, E.; Li, C.S.; Crane, S.; Robichaud, J.; Guay, J.; Guiral, S.; Zhang, L.; Huang, Z. Bicyclic heteroaryl inhibitors of stearoyl-CoA desaturase: from systemic to liver-targeting inhibitors (2011), Bioorg. Med. Chem. Lett., 21, 5692-5696.
[Matter 2013] Matter, H.; Zoller, G.; Herling, A.W.; Sanchez-Arias, J.A.; Philippo, C.; Namane, C.; Kohlmann, M.; Pfenninger, A.; Voss, M.D. Benzimidazole-carboxamides as potent and bioavailable stearoyl-CoA desaturase (SCD1) inhibitors from ligand-based virtual screening and chemical optimization (2013), Bioorg. Med. Chem. Lett., 23, 1817-1822.
[Yang 2013] Yang, S.M.; Tang, Y.; Zhang, R.; Lu, H.; Kuo, G.H.; Gaul, M.D.; Li, Y.; Ho, G.; Conway, J.G.; Liang, Y.; Lenhard, J.M.; Demarest, K.T.; Murray, W.V. 4-Bicyclic heteroaryl-piperidine derivatives as potent, orally bioavailable stearoyl-CoA desaturase-1 (SCD1) inhibitors. Part 1: urea-based analogs (2013), Bioorg. Med. Chem. Lett., 23, 6773-6776.
[Yang 2014] Yang, S.M.; Tang, Y.; Rano, T.; Lu, H.; Kuo, G.H.; Gaul, M.D.; Li, Y.; Ho, G.; Lang, W.; Conway, J.G.; Liang, Y.; Lenhard, J.M.; Demarest, K.T.; Murray, W.V. 4-Bicyclic heteroaryl-piperidine derivatives as potent, orally bioavailable stearoyl-CoA desaturase-1 (SCD1) inhibitors: Part 2. Pyridazine-based analogs (2014), Bioorg. Med. Chem. Lett., 24, 1437-1441.
[Sun 2015] Sun, S.; Zhang, Z.; Pokrovskaia, N.; Chowdhury, S.; Jia, Q.; Chang, E.; Khakh, K.; Kwan, R.; McLaren, D.G.; Radomski, C.C.; Ratkay, L.G.; Fu, J.; Dales, N.A.; Winther, M.D. Discovery of triazolone derivatives as novel, potent stearoyl-CoA desaturase-1 (SCD1) inhibitors (2015), Bioorg. Med. Chem., 23, 455-465 .